UMP biosynthesis via de novo pathway in Pseudoalteromonas translucida (strain TAC 125)

Class: Pyrimidine metabolism

Sub-pathway: orotate from (S)-dihydroorotate (quinone route)
Step 1 of 1: Dihydroorotate dehydrogenase (quinone), gene pyrD (PSHAa1669), UniProt Q3IGZ1, EC 1.3.5.2
  (S)-dihydroorotate + a quinone = orotate + a quinol [RHEA:30187]
  Cofactors: FMN
  Location: Cell membrane; Peripheral membrane protein
  Evidence for the pathway: by sequence model

Sub-pathway: UMP from orotate
Step 1 of 2: Orotate phosphoribosyltransferase, gene pyrE (PSHAa2787), UniProt Q3IJI1, EC 2.4.2.10
  orotidine 5'-phosphate + diphosphate = orotate + 5-phospho-alpha-D-ribose 1-diphosphate [RHEA:10380]
  Cofactors: Mg(2+)
  Evidence for the pathway: by sequence model
Step 2 of 2: Orotidine 5'-phosphate decarboxylase, gene pyrF (PSHAa1429), UniProt Q3IGA7, EC 4.1.1.23
  orotidine 5'-phosphate + H(+) = UMP + CO2 [RHEA:11596]
  Evidence for the pathway: by sequence model
